Relations of Homo sapiens GOLGA7B in Comparative Toxicogenomics Database, through Pathway Commons

GOLGA7B is affected by N(alpha)-methyl-L-tryptophan [PMID 31054353]; S-(1,2-dichlorovinyl)-L-cysteine [PMID 35811015]; aldehyde [PMID 25014914]; benzo[a]pyrene [PMID 27901495]; bisphenol A [PMID 31715268, 34947998]; butanal [PMID 26079696]; lead(0) [PMID 28903495]; lipopolysaccharide [PMID 35811015]; pentanal [PMID 26079696]; propanal [PMID 26079696]; triclosan [PMID 30510588]; valproic acid [PMID 29154799].